spirilloxanthin and 2,2'-diketo-spirilloxanthin biosynthesis

11 reactions in ModelSEED biochemistry, ordered through shared intermediates.

1. all-trans-neurosporene desaturase (rxn22878): Neurosporene + Acceptor <=> Lycopene + Donor-H2. EC 1.3.99.-
2. lycopene hydro-lyase (1-hydroxy-1,2-dihydrolycopene-forming) (rxn07350): H2O + Lycopene <=> Rhodopin. EC 4.2.1.131; dG'0 -1.6 +/- 0.5 kcal/mol (eQuilibrator)
3. hydroxyneurosporene desaturase (rxn22018): Rhodopin + Acceptor <=> 3,4-Dehydrorhodopin + Donor-H2. EC 1.3.99.27
4. S-adenosyl-L-methionine:demethylspheroidene O-methyltransferase (rxn07352): S-Adenosyl-L-methionine + 3,4-Dehydrorhodopin <=> S-Adenosyl-homocysteine + H+ + Anhydrorhodovibrin. EC 2.1.1.-, 2.1.1.210
5. lycopene hydro-lyase (1-hydroxy-1,2-dihydrolycopene-forming) (rxn07353): H2O + Anhydrorhodovibrin <=> Rhodovibrin. EC 4.2.1.131; dG'0 -1.6 +/- 0.5 kcal/mol (eQuilibrator)
6. rhodovibrin 3,4-desaturase (rxn22019): Rhodovibrin + Acceptor <=> Hydroxyspirilloxanthin + Donor-H2
7. S-adenosyl-L-methionine:demethylspheroidene O-methyltransferase (rxn07355): S-Adenosyl-L-methionine + Hydroxyspirilloxanthin <=> S-Adenosyl-homocysteine + H+ + Spirilloxanthin. EC 2.1.1.-, 2.1.1.210
8. spirilloxanthin monooxygenase (rxn22020): O2 + Spirilloxanthin + Reduced-ferredoxins <=> H2O + 2-Ketospirilloxanthin + Oxidized-ferredoxins. EC 1.14.15.-
9. 2-oxo-spirilloxanthin monooxygenase (rxn22021): O2 + 2-Ketospirilloxanthin + Reduced-ferredoxins <=> H2O + 2,2'-Diketospirilloxanthin + Oxidized-ferredoxins. EC 1.14.15.-
10. unnamed reaction (rxn42314): 2 O2 + 4 H+ + 2-Ketospirilloxanthin + 4 Reduced-ferredoxins <=> 3 H2O + 2,2'-Diketospirilloxanthin + 4 Oxidized-ferredoxins. EC 1.14.15.9
11. unnamed reaction (rxn48165): 2 O2 + 4 H+ + Spirilloxanthin + 4 Reduced-ferredoxins <=> 3 H2O + 2-Ketospirilloxanthin + 4 Oxidized-ferredoxins

Classes: C40 Carotenoid Biosynthesis; Tetraterpenoid Biosynthesis; Carotenoid Biosynthesis; Terpenoid Biosynthesis; Secondary Metabolite Biosynthesis